Organism: Dehalococcoides mccartyi (strain ATCC BAA-2266 / KCTC 15142 / 195) (Dehalococcoides ethenogenes (strain 195))

Sub-pathway: D-glyceraldehyde 3-phosphate and beta-D-fructose 6-phosphate from D-ribose 5-phosphate and D-xylulose 5-phosphate (non-oxidative stage)
Step 2 of 3: Transaldolase, gene tal (DET1409), UniProt Q3Z6N2, EC 2.2.1.2
  D-sedoheptulose 7-phosphate + D-glyceraldehyde 3-phosphate = D-erythrose 4-phosphate + beta-D-fructose 6-phosphate [RHEA:17053]
  Location: Cytoplasm
  Evidence for the pathway: by sequence model

Pathway: pentose phosphate pathway (carbohydrate degradation) in Dehalococcoides mccartyi (strain ATCC BAA-2266 / KCTC 15142 / 195) (Dehalococcoides ethenogenes (strain 195)).
